Reaction catalysed:
- N(1)-(3-aminopropyl)agmatine + H2O = urea + spermidine
Rhea reactions: N(1)-(3-aminopropyl)agmatine + H2O = urea + spermidine (RHEA:35827)
Cofactors recorded on its proteins: Mn(2+) (4)
Pathways recorded on its proteins:
- Amine and polyamine biosynthesis; spermidine biosynthesis (4)

Swiss-Prot proteins (4 in 4 organisms):
- Synechocystis sp. (strain ATCC 27184 / PCC 6803 / Kazusa): speB1 (P72703)
- Thermococcus kodakarensis (strain ATCC BAA-918 / JCM 12380 / KOD1) (Pyrococcus kodakaraensis (strain KOD1)): TK0882 (Q5JI38)
- Thermus thermophilus (strain ATCC 27634 / DSM 579 / HB8): TTHA1129 (Q5SJ85)
- Thermus thermophilus (strain ATCC BAA-163 / DSM 7039 / HB27): TT_C0764 (Q72JK8)

This is EC 3.5.3.24, N(1)-aminopropylagmatine ureohydrolase.
Class: Hydrolases (EC 3.-.-.-) > Acting on carbon-nitrogen bonds, other than peptide bonds (EC 3.5.-.-) > In linear amidines (EC 3.5.3.-)
Comments:
- The enzyme, which has been characterized from the hyperthermophilic archaeon Pyrococcus kodakarensis and the thermophilic Gram-negative bacterium Thermus thermophilus, is involved in the biosynthesis of spermidine.
